Compound: Carnosine
KEGG compound C00386
Also called: Nalpha-(beta-alanyl)-L-histidine

## Properties
* Formula: C9H14N4O3
* Exact mass: 226.1066
* Mol weight: 226.23

## Reactions
* ATP + L-Histidine + beta-Alanine <=> ADP + Orthophosphate + Carnosine (R01164, EC 6.3.2.11)
* Carnosine + H2O <=> beta-Alanine + L-Histidine (R01166, EC 3.4.13.18, 3.4.13.20)
* S-Adenosyl-L-methionine + Carnosine <=> S-Adenosyl-L-homocysteine + beta-Alanyl-N(pi)-methyl-L-histidine (R02144, EC 2.1.1.22)

## Pathways
* Histidine metabolism (map00340)
* beta-Alanine metabolism (map00410)
* Metabolic pathways (map01100)

## Classification
* Compounds with biological roles > Peptides > Peptides > Dipeptides

## Comment
* Dipeptide consists of Histidine and beta-Alanine.

## Cross-references
* CAS: 305-84-0
* PubChem: 3676
* PDB-CCD: 8V0[PDBj]
* NIKKAJI: J5.496H
